EC 2.7.1.80: diphosphate-serine phosphotransferase (BRENDA)
Reaction: diphosphate + L-serine = phosphate + O-phospho-L-serine
Class: Transferases > Transferring phosphorus-containing groups > Phosphotransferases with an alcohol group as acceptor
Synonyms: phosphotransferase, pyrophosphate-serine, pyrophosphate-L-serine phosphotransferase, pyrophosphate-serine phosphotransferase, pyrophosphate:L-serine O-phosphotransferase, pyrophosphate:L-serine phosphotransferase

Cagen, L.M.; Friedmann, H.C. Enzymatic phosphorylation of serine (1972), J. Biol. Chem., 247, 3382-3392.
Organisms: Propionibacterium freudenreichii subsp. shermanii
Protein: strain ATCC 9614
Reaction and mechanism: diphosphate + L-serine = phosphate + O-phospho-L-serine (binary or ping-pong mechanism)
Natural substrates and products: diphosphate + L-serine -> phosphate + O-phospho-L-serine
Substrates and products: diphosphate + alpha-methylserine -> phosphate + alpha-methyl-O-phospho-L-serine (7% activity compared to L-serine); diphosphate + DL-homoserine -> phosphate + O-phospho-DL-homoserine (7% activity compared to L-serine); diphosphate + glycyl-L-serine -> phosphate + glycyl-O-phospho-L-serine (16% activity compared to L-serine); diphosphate + L-threonine -> phosphate + O-phospho-L-threonine (8% activity compared to L-serine); diphosphate + N-chloroacetyl-L-serine -> phosphate + N-chloroacetyl-O-phospho-L-serine (19% activity compared to L-serine); substrate specificity; no activity with D-serine and L-cysteine, tripolyphosphate can substitute to some extent for diphosphate
Metals and ions: Ba2+ (slight stimulation, about 14% of activity compared to Mg2+); Co2+ (slight stimulation, about 42% of activity compared to Mg2+); Cu2+ (slight stimulation, about 14% of activity compared to Mg2+); Mg2+ (high stimulation); Mn2+ (slight stimulation, about 34% of activity compared to Mg2+); Zn2+ (slight stimulation, about 14% of activity compared to Mg2+)
Inhibitors (-): Ca2+ (50% inhibition at 1 mM); Cd2+ (65% inhibition at 1 mM); D-serine (20 mM, weak inhibition); DL-homoserine (100 mM, weak inhibition); EDTA (inpresence of phosphate); glycerol (100 mM, weak inhibition); glycine (20% inhibition at 10 mM); Glycyl-L-serine (weak inhibition); Hg2+ (55% inhibition at 1 mM); L-alanine (35% inhibition at 10 mM); L-threonine (100 mM, weak inhibition); La3+ (25% inhibition at 1 mM); phosphate (competitive); Sr2+ (weak inhibition); Tris (0.6 M, weak inhibition); Zn2+ (85% inhibition at 10 mM)
Ki: 0.8 mM for glycine (pH 7.8, 37°C)
KM: 0.1 mM for diphosphate (pH 7.8, 37°C); 0.13 mM for Mg2+ (1 mM diphosphate, pH 7.8, 37°C); 1.9 mM for L-serine (pH 7.8, 37°C)
Specific activity: 9.5 µmol/min/mg (partially purified enzyme)
Molecular weight: 65000 Da (gel filtration)
pH optimum: 7
pH range: 5.4-7.8 (60% of maximal activity at pH 5.4 and pH 7.8)
Temperature optimum: 37 °C (assay at)
Thermal stability: 30 °C (stable at least 12 h); 37 °C (stable at least 1 h); 65 °C (15 min, 46% remaining activity)
Storage: 4°C o r-15°C, 0.02 M Tris buffer, pH 7.8, stable for several weeks
Purification: partial, 102fold